# SPOUT methyltransferase domain containing
Organism: Homo sapiens
Source: HGNC, mainclass

Members (8):
- EMG1, MRM1, MRM3, SPOUT1, TARBP1, TRMT10A, TRMT10B, TRMT10C